A KEGG ortholog group

[Reactions catalysed]
* Quillaic acid 3-O-beta-D-xylosyl-1,3-(beta-D-galactosyl-1,2)-beta-D-glucuronide <=> Quillaic acid 3-O-beta-D-xylosyl-1,3-(beta-D-galactosyl-1,2)-beta-D-glucuronide-28-O-beta-D-fucoside (R13155)
* Quillaic acid 3-O-alpha-L-rhamnosyl-1,3-(beta-D-galactosyl-1,2)-beta-D-glucuronide <=> Quillaic acid 3-O-alpha-L-rhamnosyl-1,3-(beta-D-galactosyl-1,2)-beta-D-glucuronide-28-O-beta-D-fucoside (R13156)

[Pathways]
* Biosynthesis of various plant secondary metabolites (map00999)
* Metabolic pathways (map01100)
* Biosynthesis of secondary metabolites (map01110)

[Modules]
* QS-7 biosynthesis, 2,3-epoxysqualene => QS-7 (M00971)

[Functional classification]
* Glycosyltransferase reactions [br08203.html] > Fucosyltransferase reactions

The ortholog described above: quillaic acid 3-O-Xyl/L-Rha-1,3-(Gal-1,2)-GlcA 28-O-glycosyltransferase
KEGG ortholog K26487
Symbol: UGT74BX1

[References]
* Reed J et al. Elucidation of the pathway for biosynthesis of saponin adjuvants from the soapbark tree. Science 379:1252-1264 (2023) doi:10.1126/science.adf3727
